Regulog: FMN - Desulfovibrionales
Species: Desulfovibrionales
Database: RegPrecise 3
Biological process: Riboflavin biosynthesis
Effector: Flavin mononucleotide
Regulator family: RF00050
Regulator type: RNA regulatory element
Genomes: Desulfovibrio desulfuricans G20 (1 genes); Desulfovibrio vulgaris Hildenborough (1 genes); Desulfovibrio vulgaris str. Miyazaki F (1 genes); Desulfovibrio piger ATCC 29098 (1 genes); Desulfovibrio desulfuricans subsp. desulfuricans str. ATCC 27774 (1 genes); Desulfomicrobium baculatum DSM 4028 (1 genes); Desulfovibrio salexigens DSM 2638 (1 genes); Desulfovibrio magneticus RS-1 (1 genes)

Regulated gene orthologs, most conserved first:
- ribB (3,4-dihydroxy-2-butanone 4-phosphate synthase): 8 of 8 genomes (Dde_1050, DVU1775, DvMF_2680, DESPIG_01856, Ddes_2290, Dbac_0862, Desal_2097, DMR_35270)
